Ortholog: PH domain and leucine-rich repeat-containing protein phosphatase
KEGG ortholog K16340
Symbol: PHLPP
EC: 3.1.3.16

## Pathways
PI3K-Akt signaling pathway (map04151)

## Functional classification
KEGG Orthology (KO) > Brite Hierarchies > Protein families: metabolism > Protein phosphatases and associated proteins
Enzymes > 3. Hydrolases > 3.1  Acting on ester bonds > 3.1.3  Phosphoric-monoester hydrolases > 3.1.3.16  protein-serine/threonine phosphatase
Protein phosphatases and associated proteins > Protein serine/threonine phosphatases > Mg2+- or Mn2+- dependent protein phosphatases (PPMs) > PPM1 phosphatases (PP2C)

## Genes in model organisms
Homo sapiens (human): PHLPP2, PHLPP1
Mus musculus (house mouse): Phlpp2, Phlpp1
Drosophila melanogaster (fruit fly): Phlpp
Caenorhabditis elegans (nematode): phlp-2
Rattus norvegicus (rat): Phlpp2, Phlpp1
Danio rerio (zebrafish): phlpp2, phlpp1

## Cross-references
GO: 0004722

## References
O'Neill AK et al. Suppression of survival signalling pathways by the phosphatase PHLPP. FEBS J 280:572-83 (2013) doi:10.1111/j.1742-4658.2012.08537.x
Liu J et al. Loss of PHLPP expression in colon cancer: role in proliferation and tumorigenesis. Oncogene 28:994-1004 (2009) doi:10.1038/onc.2008.450
